Bloc1s6, Fbn1 mouse PMID:16439805
Organism: Mus musculus
Type: Gene Ontology causal activity model
Gene products: Bloc1s6, Fbn1

Activities:
1. activity of Bloc1s6 [mutant phenotype: PMID 16439805]
   is causally upstream of or within lung alveolus development [mutant phenotype: PMID 16439805]

2. activity of Bloc1s6 [mutant phenotype: PMID 16439805]
   is causally upstream of or within gene expression [mutant phenotype: PMID 16439805]

3. activity of Bloc1s6 [mutant phenotype: PMID 16439805]
   is causally upstream of or within lung development [mutant phenotype: PMID 16439805]

4. activity of Fbn1 [mutant phenotype: PMID 16439805]
   is causally upstream of or within lung development [mutant phenotype: PMID 16439805]

5. activity of Fbn1 [mutant phenotype: PMID 16439805]
   is causally upstream of or within gene expression [mutant phenotype: PMID 16439805]

6. activity of Fbn1 [mutant phenotype: PMID 16439805]
   is causally upstream of or within lung alveolus development [mutant phenotype: PMID 16439805]